D-Sedoheptulose 7-phosphate + D-Glyceraldehyde 3-phosphate = D-Ribose 5-phosphate + D-Xylulose 5-phosphate ( Pentose phosphate cycle )
Source: INOH, through Pathway Commons. Organism: Homo sapiens.
Genes (3): TKT, TKTL1, TKTL2
Small molecules (4): D-Ribose 5-phosphate; D-glyceraldehyde 3-phosphate; D-xylulose 5-phosphate; sedoheptulose 7-phosphate
The pairs below are inferred automatically from reactions and complexes. Any citations are for those, not for the pair itself. Where INOH names a whole class, such as kinases, every member is listed, tested or not.

Binary relations derived from the pathway's reactions:
D-Ribose 5-phosphate is consumed under control of TKTL1, TKTL2; TKT [PMID 8419340].
sedoheptulose 7-phosphate is consumed under control of TKTL1, TKTL2; TKT [PMID 9357955].
Each of D-xylulose 5-phosphate, D-glyceraldehyde 3-phosphate is consumed under control of TKT, TKTL1, TKTL2.
Each of D-Ribose 5-phosphate, D-xylulose 5-phosphate is used to produce D-glyceraldehyde 3-phosphate, sedoheptulose 7-phosphate.
Each of sedoheptulose 7-phosphate, D-glyceraldehyde 3-phosphate is used to produce D-Ribose 5-phosphate, D-xylulose 5-phosphate.
Each of TKT, TKTL1, TKTL2 controls production of D-Ribose 5-phosphate, D-glyceraldehyde 3-phosphate, D-xylulose 5-phosphate, sedoheptulose 7-phosphate.
D-Ribose 5-phosphate reacts with D-xylulose 5-phosphate.
sedoheptulose 7-phosphate reacts with D-glyceraldehyde 3-phosphate.